L-alanine + ATP + H(+) = L-alanyl-5'-AMP + diphosphate
Rhea reaction RHEA:61804

Left side:
- L-alanine [L-alanine zwitterion]: CHEBI:57972; formula C3H7NO2, charge 0; SMILES C[C@H]([NH3+])C(=O)[O-]
- ATP [ATP(4−)]: CHEBI:30616; formula C10H12N5O13P3, charge -4; SMILES Nc1ncnc2c1ncn2[C@@H]1O[C@H](COP(=O)([O-])OP(=O)([O-])OP(=O)([O-])[O-])[C@@H](O)[C@H]1O
- H(+) [hydron]: CHEBI:15378; formula H, charge 1; SMILES [H+]
Right side:
- L-alanyl-5'-AMP [L-alanyl-AMP zwitterion]: CHEBI:144940; formula C13H19N6O8P, charge 0; SMILES C[C@H]([NH3+])C(=O)OP(=O)([O-])OC[C@H]1O[C@@H](n2cnc3c(N)ncnc32)[C@H](O)[C@@H]1O
- diphosphate [diphosphate(3−)]: CHEBI:33019; formula HO7P2, charge -3; SMILES O=P([O-])([O-])OP(=O)([O-])O
Reaction SMILES (left to right): C[C@H]([NH3+])C(=O)[O-].NC1=NC=NC2=C1N=CN2[C@@H]1O[C@H](COP(=O)([O-])OP(=O)([O-])OP(=O)([O-])[O-])[C@@H](O)[C@H]1O.[H+]>>C[C@H]([NH3+])C(=O)OP(=O)([O-])OC[C@H]1O[C@@H](N2C=NC3=C2N=CN=C3N)[C@H](O)[C@@H]1O.O=P([O-])([O-])OP(=O)([O-])O
Status: approved, chemically balanced.
Cross-references: MetaCyc RXN-17190; KEGG R12725
Comment: RHEA:61804 part of RHEA:61800

Literature: PMID:16251301, PMID:25814981
